Disease: Microcornea, rod-cone dystrophy, cataract, and posterior staphyloma
KEGG disease H02794
Category: Congenital malformation

Microcornea, rod-cone dystrophy, cataract, and posterior staphyloma (MRCS) syndrome is a rare genetic retinal dystrophy disorder. It has been reported that mutations in ARL2 cause MRCS syndrome. ARL2 encodes a GTPase belonging to the RAS superfamily. It was indicated that ARL2 plays a role in microtubule dynamics, which would be involved in determination of cell shape, cell division, intracellular transport, and cell motility.

Genes
  ARL2 (ARF like GTPase 2)

Classification
  Human diseases in ICD-11 classification > 20 Developmental anomalies > Multiple developmental anomalies or syndromes > LD21  Syndromes with eye anomalies as a major feature

Cross-references
  ICD-11: LD21.Y
  OMIM: 619082

References
  Cai XB et al. Whole-exome sequencing identified ARL2 as a novel candidate gene for MRCS (microcornea, rod-cone dystrophy, cataract, and posterior staphyloma) syndrome. Clin Genet 96:61-71 (2019) doi:10.1111/cge.13541
  Michaelides M et al. Evidence of genetic heterogeneity in MRCS (microcornea, rod-cone dystrophy, cataract, and posterior staphyloma) syndrome. Am J Ophthalmol 141:418-20 (2006) doi:10.1016/j.ajo.2005.09.018
